Relations of Homo sapiens MIR941-5 in Comparative Toxicogenomics Database, through Pathway Commons

MIR941-5 is affected by sodium arsenite [PMID 34032870].